Bidirectional crosstalk between Hofbauer cells and leptin-expressing trophoblasts induces IL-6 levels in HBCs in preeclamptic placenta
Leptin-Mediated Induction of IL-6 Expression in Hofbauer Cells Contributes to Preeclampsia Pathogenesis. Asli Ozmen, et al. Int J Mol Sci. 2024 Jan;25(1). PMC10778808, F6

Bidirectional crosstalk between Hofbauer cells and leptin-expressing trophoblasts induces IL-6 levels in HBCs in preeclamptic placenta. Preeclamptic (PE) placentas display increased leptin expression generated primarily from syncytiotrophoblasts, extravillous trophoblasts, as well as decidual stromal cells, and leptin receptor (LEPR) levels in Hofbauer cells (HBCs). Secreted leptin (blue circle) binding to LEPR activates ERK1/2 MAPK, p65 NF-κB, and STAT 3/5 signaling pathways to induce IL-6 (brown circle) expression in HBCs, which then may further promote leptin secretion in PE placentas, which causes a vicious cycle of leptin-triggered inflammation. Upon induction by excess leptin, HBCs may serve as one of the primary sources of IL-6 production in PE women

Automatic matches of the figure's words to Homo sapiens gene names (unchecked): LEPR, LEPROT, NFKB1, RELA, SYT1, GORASP1, WNK1, KRT88P, IL6
